# FabR regulon

Organism: Enterobacter sp. 638
Source: RegPrecise 3
Regulator type: Transcription factor
Regulation mode: repressor
Size: 3 genes in 3 operons
Method: comparative genomics reconstruction; positions are relative to the first gene's start codon

Regulated operons:
Operon fabB
  Site: AGCGTACAAGTGTACGCT at -64 (score 6.6)
  fabB (Ent638_2871): 3-oxoacyl-[acyl-carrier-protein] synthase I
Operon fabA
  Site: AGCGTACACGTGTTAGCT at -56 (score 6.3)
  fabA (Ent638_1466): 3-hydroxydecanoyl-[acyl-carrier-protein] dehydratase
Operon hyIII
  Site: AGCTAACAGGTGTTCACT at -86 (score 5.1)
  hyIII (Ent638_3317): COG1272: Predicted membrane protein, hemolysin III homolog

Biological process: Fatty acid biosynthesis
Effector: Unsaturated acyl-ACP; Unsaturated acyl-CoA
Regulator family: TetR
Regulator locus tag: Ent638_4023
Regulog: FabR - Enterobacteriales
